Amino acids and related molecules in Bacillus subtilis (part 2 of 2)
Subsystem of Immanuel2024 - Bacillus subtilis Levan Biosynthesis (BioModels MODEL2504110001), a genome-scale metabolic model of Bacillus subtilis. It holds 207 reactions and 153 genes.

- R 2 3 Dihydroxy 3 methylbutanoate + Nicotinamide adenine dinucleotide phosphate <=> S 2 Acetolactate + H + Nicotinamide adenine dinucleotide phosphate reduced in the cytoplasm or Unknown. ketol acid reductoisomerase 2 3 dihydroxy 3 methylbutanoate (EC 1.1.1.383, 1.1.1.86), encoded by BG10672.
- L Aspartate 4 semialdehyde + Pyruvate => 2 3 Dihydrodipicolinate + 2 H2O + H in the cytoplasm or Unknown. dihydrodipicolinate synthase, encoded by BG10785.
- 2 3 Dihydrodipicolinate + H + Nicotinamide adenine dinucleotide phosphate reduced => Nicotinamide adenine dinucleotide phosphate + 2 3 4 5 Tetrahydrodipicolinate in the cytoplasm or Unknown. dihydrodipicolinate reductase NADPH (EC 1.3.1.26), encoded by BG11207.
- O Acetyl L serine + Thiosulfate => Acetate + S Sulfo L cysteine in the cytoplasm or Unknown. O acetyl L serine sulfhydrylase (EC 2.5.1.47), encoded by BG10136 or BG13162.
- H2O + Nicotinamide adenine dinucleotide + L_Valine <=> 3 Methyl 2 oxobutanoate + H + Nicotinamide adenine dinucleotide reduced + Ammonium in the cytoplasm or Unknown. valine dehydrogenase (EC 1.4.1.23, 1.4.1.9), encoded by BG11723.
- H2O + O Phospho L serine => Phosphate + L_Serine in the cytoplasm or Unknown. phosphoserine phosphatase L serine (EC 3.1.3.3), encoded by BG10736.
- ATP + L_Serine + L_Valine => ADP + H + Phosphate + Ser_Val in the cytoplasm or Unknown. L amino acid ligase Ser Val, encoded by BG10629.
- ATP + L_Leucine + L_Serine => ADP + H + Phosphate + Ser_Leu in the cytoplasm or Unknown. L amino acid ligase ser leu, encoded by BG10629.
- ATP + L_Isoleucine + L_Serine => ADP + H + Phosphate + Ser_Ile in the cytoplasm or Unknown. L amino acid ligase Ser Ile, encoded by BG10629.
- ATP + L_Phenylalanine + L_Serine => ADP + H + Phosphate + Ser_Phe in the cytoplasm or Unknown. L amino acid ser phe, encoded by BG10629.
- ATP + L_Serine + L_Tyrosine => ADP + H + Phosphate + Ser_Tyr in the cytoplasm or Unknown. L amino acid ligase Ser Tyr, encoded by BG10629.
- ATP + L_Glutamine + L_Serine => ADP + H + Phosphate + Ser_Gln in the cytoplasm or Unknown. L amino acid ligase ser gln, encoded by BG10629.
- ATP + L_Histidine + L_Serine => ADP + H + Phosphate + Ser_His in the cytoplasm or Unknown. L amino acid ligase ser his, encoded by BG10629.
- L_Alanine + ATP + L_Serine => ADP + H + Phosphate + Ser_Ala in the cytoplasm or Unknown. L amino acid ligase Ser Ala, encoded by BG10629.
- L_Alanine + ATP + L_Serine => ADP + Ala_Ser + H + Phosphate in the cytoplasm or Unknown. L amino acid ligase Ala Ser, encoded by BG10629.
- ATP + 2 L_Serine => ADP + H + Phosphate + Ser_Ser in the cytoplasm or Unknown. L amino acid ligase Ser Ser, encoded by BG10629.
- L_Serine => Ammonium + Pyruvate in the cytoplasm or Unknown. L serine deaminase (EC 4.3.1.15, 4.3.1.17, 4.3.1.19), encoded by BG13397 and BG13398.
- H2O + L Histidinol phosphate => L_Histidinol + Phosphate in the cytoplasm or Unknown. histidinol phosphatase (EC 3.1.3.15), encoded by BG13931.
- H2O + L_Histidinol + 2 Nicotinamide adenine dinucleotide => 3 H + L_Histidine + 2 Nicotinamide adenine dinucleotide reduced in the cytoplasm or Unknown. histidinol dehydrogenase (EC 1.1.1.23), encoded by BG12599.
- L_Histidine <=> Ammonium + Urocanate in the cytoplasm or Unknown. histidase, encoded by BG10667.
- H2O + Urocanate => 4 Imidazolone 5 propanoate in the cytoplasm or Unknown. urocanase (EC 4.2.1.49), encoded by BG10668.
- 4 Imidazolone 5 propanoate + H2O => N Formimidoyl L glutamate in the cytoplasm or Unknown. imidazolonepropionase (EC 3.5.2, 3.5.2.7), encoded by BG11100.
- N Formimidoyl L glutamate + H2O => Formamide + L_Glutamate in the cytoplasm or Unknown. formimidoylglutamase (EC 3.5.3.8), encoded by BG11099.
- L_Alanine + ATP + L_Histidine => ADP + Ala_His + H + Phosphate in the cytoplasm or Unknown. L amino acid ligase ala his, encoded by BG10629.
- 1 Pyrroline 5 carboxylate + 2 H + Nicotinamide adenine dinucleotide phosphate reduced => Nicotinamide adenine dinucleotide phosphate + L_Proline in the cytoplasm or Unknown. pyrroline 5 carboxylate reductase, encoded by BG10841 or BG11049 or BG11744.
- Nicotinamide adenine dinucleotide + L_Proline => 1 Pyrroline 5 carboxylate + 2 H + Nicotinamide adenine dinucleotide reduced in the cytoplasm or Unknown. proline oxidase L proline NAD (EC 1.5.1.2, 1.5.99.8), encoded by BG12011.
- L_Aspartate + ATP + L_Glutamine + H2O => AMP + L_Asparagine + L_Glutamate + H + Diphosphate in the cytoplasm or Unknown. asparagine synthase glutamine hydrolysing (EC 6.3.5.4), encoded by BG11831 or BG12240 or BG11116.
- L_Asparagine + H2O => L_Aspartate + Ammonium in the cytoplasm or Unknown. L asparaginase (EC 3.5.1.1, 3.5.1.38, 3.5.5.4), encoded by BG10300.
- L_Aspartate + ATP <=> 4 Phospho L aspartate + ADP in the cytoplasm or Unknown. aspartate kinase (EC 2.7.2.4), encoded by BG10784 or BG10350 or BG12033.
- L Aspartate 4 semialdehyde + Nicotinamide adenine dinucleotide phosphate + Phosphate <=> 4 Phospho L aspartate + H + Nicotinamide adenine dinucleotide phosphate reduced in the cytoplasm or Unknown. aspartate semialdehyde dehydrogenase (EC 1.2.1.11), encoded by BG10783.
- L_Aspartate => Fumarate + Ammonium in the cytoplasm or Unknown. L aspartase (EC 4.3.1.1), encoded by BG10301.
- L_Alanine + L_Asparagine + ATP => ADP + Ala_Asn + H + Phosphate in the cytoplasm or Unknown. L amino acid ligase ala asn, encoded by BG10629.
- 2 ATP + L_Glutamine + H2O + Bicarbonate => 2 ADP + Carbamoyl_phosphate + L_Glutamate + 2 H + Phosphate in the cytoplasm or Unknown. carbamoyl phosphate synthase glutamine hydrolysing (EC 6.3.5.5), encoded by (BG10195 and BG10196) or (BG10715 and BG10716).
- D Fructose 6 phosphate + L_Glutamine => D Glucosamine 6 phosphate + L_Glutamate in the cytoplasm or Unknown. glutamine fructose 6 phosphate transaminase (EC 2.6.1.16), encoded by BG10948.
- L_Glutamine + H2O => L_Glutamate + Ammonium in the cytoplasm or Unknown. glutaminase (EC 1.4.1.13, 1.4.7.1, 3.5.1.2), encoded by BG12753 or BG13350.
- L_Glutamine + 5 5 phospho 1 deoxyribulos 1 ylamino methylideneamino 1 5 phosphoribosyl imidazole 4 carboxamide => 5 Amino 1 5 Phospho D ribosyl imidazole 4 carboxamide + D erythro 1 Imidazol 4 yl glycerol 3 phosphate + L_Glutamate + 2 H in the cytoplasm or Unknown. Imidazole glycerol 3 phosphate synthase (EC 2.4.2.-, 4.1.3.-, 4.3.2.), encoded by BG12600.
- D erythro 1 Imidazol 4 yl glycerol 3 phosphate + H => H2O + 3 Imidazol 4 yl 2 oxopropyl phosphate in the cytoplasm or Unknown. imidazoleglycerol phosphate dehydratase (EC 4.2.1.19), encoded by BG12598.
- L_Alanine + ATP + L_Glutamine => ADP + Ala_Gln + H + Phosphate in the cytoplasm or Unknown. L amino acid ligase ala gln (EC 6.3.2.28), encoded by BG10629.
- ATP + L_Glutamine + L_Threonine => ADP + H + Phosphate + Thr_Gln in the cytoplasm or Unknown. L amino acid ligase thr gln, encoded by BG10629.
- Acetyl_CoA + Spermidine => N1_Acetylspermidine + Coenzyme_A + H in the cytoplasm or Unknown. Spermidine acetyltransferase (EC 2.3.1.57), encoded by BG10906.
- Methanethiol + O Succinyl L homoserine => H + L_Methionine + Succinate in the cytoplasm or Unknown. O succinylhomoserine lyase methanethiol (EC 4.2.99.9), encoded by BG13162.
- H2O + O Succinyl L homoserine => 2_Oxobutanoate + H + Ammonium + Succinate in the cytoplasm or Unknown. O succinylhomoserine lyase elimination, encoded by BG13162.
- S Adenosyl L methionine + Cytosine <=> 5_Methylcytosine + S Adenosyl L homocysteine + H in the cytoplasm or Unknown. cytosine 5 methyltransferase (EC 2.1.1.37), encoded by BG12627.
- 1 2 dihydroxy 3 keto 5 methylthiopentene + O2 => 3_Methylthiopropionate + Carbon_monoxide + Formate in the cytoplasm or Unknown. 1 2 dihydroxy 3 keto 5 methylthiopentene dioxygenase 3 methylthiopropionate, encoded by BG13285.
- H2O + 2 H + Urea => CO2 + 2 Ammonium in the cytoplasm or Unknown. urease, encoded by BG11981 and BG11982 and BG11983.
- L_Arginine + ATP <=> ADP + L Arginine phosphate + H in the cytoplasm or Unknown. ATPL arginine N phosphotransferase (EC 2.7.3.3), no gene assigned.
- L_Arginine + H2O => L_Ornithine + Urea in the cytoplasm or Unknown. arginase (EC 3.5.3.1), encoded by BG10932.
- H2O + Nicotinamide adenine dinucleotide phosphate + Succinic_semialdehyde => 2 H + Nicotinamide adenine dinucleotide phosphate reduced + Succinate in the cytoplasm or Unknown. succinate semialdehyde dehydrogenase NADP (EC 1.2.1.16, 1.2.1.79), encoded by BG12044.
- R 2 3 Dihydroxy 3 methylpentanoate => R 2 Oxo 3 methylpentanoate + H2O in the cytoplasm or Unknown. dihydroxy acid dehydratase 2 3 dihydroxy 3 methylpentanoate, encoded by BG11532.
- H2O + L_Isoleucine + Nicotinamide adenine dinucleotide <=> R 2 Oxo 3 methylpentanoate + H + Nicotinamide adenine dinucleotide reduced + Ammonium in the cytoplasm or Unknown. isoleucine dehydrogenase (EC 1.4.1.20, 1.4.1.9), encoded by BG11723.
- Adenosine 5 phosphosulfate + ATP <=> ADP + H + 3 Phosphoadenylyl sulfate in the cytoplasm or Unknown. adenylyl sulfate kinase, encoded by BG13379.
- 3 Phosphoadenylyl sulfate + Reduced_thioredoxin => 2 H + Adenosine 3 5 bisphosphate + Sulfite + Oxidized_thioredoxin in the cytoplasm or Unknown. phosphoadenylyl sulfate reductase thioredoxin (EC 1.8.4.8), encoded by BG11930.
- L_Alanine + H2O + Nicotinamide adenine dinucleotide => H + Nicotinamide adenine dinucleotide reduced + Ammonium + Pyruvate in the cytoplasm or Unknown. L alanine dehydrogenase (EC 1.4.1.1), encoded by BG10468.
- L_Alanine <=> D_Alanine in the cytoplasm or Unknown. alanine racemase (EC 5.1.1.1), encoded by BG10950.
- D_Alanine + H2O + O2 => Hydrogen_peroxide + Ammonium + Pyruvate in the cytoplasm or Unknown. D amino acid oxidase, encoded by BG13147.
- Adenosine 5 phosphosulfate + Reduced_thioredoxin => AMP + 2 H + Sulfite + Oxidized_thioredoxin in the cytoplasm or Unknown. adenosine 5 phosphosulfate reductase, encoded by BG11930.
- ATP + 5 Phospho alpha D ribose 1 diphosphate <=> Diphosphate + 1 5 Phosphoribosyl ATP in the cytoplasm or Unknown. ATP phosphoribosyltransferase, encoded by BG12601.
- H2O + 1 5 Phosphoribosyl ATP => H + Diphosphate + 1 5 Phosphoribosyl AMP in the cytoplasm or Unknown. phosphoribosyl ATP pyrophosphatase (EC 3.6.1.31), encoded by BG12603.
- H2O + H + 1 5 Phosphoribosyl AMP => 1 5 Phosphoribosyl 5 5 phosphoribosylamino methylideneaminoimidazole 4 carboxamide in the cytoplasm or Unknown. phosphoribosyl AMP cyclohydrolase (EC 3.5.4.19), encoded by BG12603.
- 1 5 Phosphoribosyl 5 5 phosphoribosylamino methylideneaminoimidazole 4 carboxamide <=> 5 5 phospho 1 deoxyribulos 1 ylamino methylideneamino 1 5 phosphoribosyl imidazole 4 carboxamide in the cytoplasm or Unknown. 1 5 phosphoribosyl 5 5 phosphoribosylamino methylideneamino imidazole 4 carboxamide isomerase (EC 5.3.1.16), encoded by BG12597.
- D Alanyl D alanine + H2O => 2 D_Alanine in the extracellular. D alanyl aminopeptidase (EC 3.4.13.22), encoded by BG10842.
- D Erythrose 4 phosphate + H2O + Phosphoenolpyruvate => 2 Dehydro 3 deoxy D arabino heptonate 7 phosphate + Phosphate in the cytoplasm or Unknown. 3 deoxy D arabino heptulosonate 7 phosphate synthetase, encoded by BG10375.
- 2 Dehydro 3 deoxy D arabino heptonate 7 phosphate => 3_Dehydroquinate + Phosphate in the cytoplasm or Unknown. 3 dehydroquinate synthase (EC 4.2.3.4), encoded by BG10285.
- 3_Dehydroquinate <=> 3_Dehydroshikimate + H2O in the cytoplasm or Unknown. 3 dehydroquinate dehydratase, encoded by BG10538.
- 3_Dehydroshikimate + H + Nicotinamide adenine dinucleotide phosphate reduced <=> Nicotinamide adenine dinucleotide phosphate + Shikimate in the cytoplasm or Unknown. shikimate dehydrogenase, encoded by BG11522.
- ATP + Shikimate => ADP + H + Shikimate 5 phosphate in the cytoplasm or Unknown. shikimate kinase (EC 2.7.1.71), encoded by BG10457.
- Phosphoenolpyruvate + Shikimate 5 phosphate <=> 5 O 1 Carboxyvinyl 3 phosphoshikimate + Phosphate in the cytoplasm or Unknown. 3 phosphoshikimate 1 carboxyvinyltransferase (EC 2.5.1.19), encoded by BG10294.
- 5 O 1 Carboxyvinyl 3 phosphoshikimate => Chorismate + Phosphate in the cytoplasm or Unknown. chorismate synthase (EC 4.2.3.5), encoded by BG10284.
- Chorismate => Prephenate in the cytoplasm or Unknown. chorismate mutase (EC 5.4.99.5), encoded by BG10286 or BG10913 or BG10375.
- Nicotinamide adenine dinucleotide + Prephenate => 3 4 Hydroxyphenyl pyruvate + CO2 + Nicotinamide adenine dinucleotide reduced in the cytoplasm or Unknown. prephenate dehydrogenase (EC 1.3.1.12), encoded by BG10293.
- H + Prephenate => CO2 + H2O + Phenylpyruvate in the cytoplasm or Unknown. prephenate dehydratase (EC 4.2.1.51, 4.2.1.91), encoded by BG10914.
- R 2 3 Dihydroxy 3 methylbutanoate => 3 Methyl 2 oxobutanoate + H2O in the cytoplasm or Unknown. dihydroxy acid dehydratase 2 3 dihydroxy 3 methylbutanoate (EC 4.2.1.9), encoded by BG11532.
- N Formyl L methionine + H2O => Formate + L_Methionine in the cytoplasm or Unknown. formylmethionine deformylase (EC 3.5.1.31), encoded by BG11933.
- Reduced_glutathione + H2O => Cys_Gly + L_Glutamate in the extracellular. gamma glutamyltransferase (EC 3.4.19, 3.4.19.13), encoded by BG11838.
- L Glutamyl tRNA Glu + H + Nicotinamide adenine dinucleotide phosphate reduced => L Glutamate 1 semialdehyde + Nicotinamide adenine dinucleotide phosphate + tRNA Glu in the cytoplasm or Unknown. glutamyl tRNA reductase (EC 1.2.1.70), encoded by BG10340.
- H2O + S 3 Hydroxyisobutyryl CoA => S 3 hydroxyisobutyrate + Coenzyme_A + 2 H in the cytoplasm or Unknown. 3 hydroxyisobutyryl CoA hydrolase (EC 3.1.2.4), no gene assigned.
- S 3 hydroxyisobutyrate + Nicotinamide adenine dinucleotide => H + 2R 2 Methyl 3 oxopropanoate + Nicotinamide adenine dinucleotide reduced in the cytoplasm or Unknown. 3 hydroxyisobutyrate dehydrogenase, encoded by BG12914.
- L 1 Pyrroline 3 hydroxy 5 carboxylate + 2 H2O + Nicotinamide adenine dinucleotide => 4 Hydroxy L glutamate + H + Nicotinamide adenine dinucleotide reduced in the cytoplasm or Unknown. 3 hydroxy 1 pyrroline 5 carboxylate dehydrogenase (EC 1.5.1.12), encoded by BG10622.
- L_Homoserine + Nicotinamide adenine dinucleotide phosphate <=> L Aspartate 4 semialdehyde + H + Nicotinamide adenine dinucleotide phosphate reduced in the cytoplasm or Unknown. homoserine dehydrogenase NADPH (EC 1.1.1.3), encoded by BG10460.
- ATP + L_Homoserine => ADP + H + O Phospho L homoserine in the cytoplasm or Unknown. homoserine kinase (EC 2.7.1.39), encoded by BG10462.
- H2O + O Phospho L homoserine => Phosphate + L_Threonine in the cytoplasm or Unknown. threonine synthase (EC 4.2.3.1), encoded by BG10461.
- ATP + 2 L_Threonine => ADP + H + Phosphate + Thr_Thr in the cytoplasm or Unknown. L amino acid ligase Thr Thr, encoded by BG10629.
- ATP + L_Leucine + L_Threonine => ADP + H + Phosphate + Thr_Leu in the cytoplasm or Unknown. L amino acid ligase Thr Leu, encoded by BG10629.
- ATP + L_Phenylalanine + L_Threonine => ADP + H + Phosphate + Thr_Phe in the cytoplasm or Unknown. L amino acid ligase Thr Phe, encoded by BG10629.
- Nicotinamide adenine dinucleotide + L_Threonine => L 2 Amino 3 oxobutanoate + H + Nicotinamide adenine dinucleotide reduced in the cytoplasm or Unknown. L threonine dehydrogenase w AOBUTDs (EC 1.1.1.103), encoded by BG12685.
- L_Threonine => 2_Oxobutanoate + Ammonium in the cytoplasm or Unknown. L threonine deaminase (EC 4.3.1.19), encoded by BG10673.
- 3 Carboxy 2 hydroxy 4 methylpentanoate + Nicotinamide adenine dinucleotide => 3 Carboxy 4 methyl 2 oxopentanoate + H + Nicotinamide adenine dinucleotide reduced in the cytoplasm or Unknown. 3 isopropylmalate dehydrogenase (EC 1.1.1.85), encoded by BG10675.
- 3 Carboxy 4 methyl 2 oxopentanoate + H => 4 Methyl 2 oxopentanoate + CO2 in the cytoplasm or Unknown. 2 Oxo 4 methyl 3 carboxypentanoate decarboxylation (EC 1.1.1.85), no gene assigned.
- 3 Carboxy 2 hydroxy 4 methylpentanoate <=> 2_Isopropylmaleate + H2O in the cytoplasm or Unknown. 3 isopropylmalate dehydratase (EC 4.2.1.33), encoded by BG11949 and BG11950.
- L_Alanine + ATP + L_Valine => ADP + Ala_Val + H + Phosphate in the cytoplasm or Unknown. L amino acid ligase Ala Val, encoded by BG10629.
- L_Alanine + ATP + L_Leucine => ADP + Ala_Leu + H + Phosphate in the cytoplasm or Unknown. L amino acid ligase Ala Leu, encoded by BG10629.
- L_Alanine + ATP + L_Isoleucine => ADP + Ala_Ile + H + Phosphate in the cytoplasm or Unknown. L amino acid ligase Ala Ile, encoded by BG10629.
- L_Alanine + ATP + L_Phenylalanine => ADP + Ala_Phe + H + Phosphate in the cytoplasm or Unknown. L amino acid ligase Ala phe, encoded by BG10629.
- L_Alanine + ATP + L_Tyrosine => ADP + Ala_Tyr + H + Phosphate in the cytoplasm or Unknown. L amino acid Ala Tyr, encoded by BG10629.
- 2 L_Alanine + ATP => ADP + Ala_Ala + H + Phosphate in the cytoplasm or Unknown. L amino acid ligase Ala Ala, encoded by BG10629.
- 5 H + 3 Nicotinamide adenine dinucleotide reduced + Nitrite => 2 H2O + 3 Nicotinamide adenine dinucleotide + Ammonium in the cytoplasm or Unknown. Nitrite Reductase (EC 1.7.1.15, 1.7.1.4), encoded by BG11096 and BG11097.
- 3 Phospho D glycerate + 1.90781e-05 PM_PGCDr_f + Nicotinamide adenine dinucleotide <=> 3_Phosphohydroxypyruvate + H + Nicotinamide adenine dinucleotide reduced in the cytoplasm or Unknown. phosphoglycerate dehydrogenase, encoded by BG10509.
- H2O + D O Phosphoserine => Phosphate + D_Serine in the cytoplasm or Unknown. phosphoserine phosphatase D serine (EC 3.1.3.3), encoded by BG10736.
- D_Serine => Ammonium + Pyruvate in the cytoplasm or Unknown. D serine deaminase (EC 4.3.1.18), encoded by BG11747.
- H2O + S Ribosyl L homocysteine => L_Homocysteine + D_Ribose in the cytoplasm or Unknown. 5 deoxyribos 5 ylhomocysteinase (EC 4.4.1.21), no gene assigned.
- L_Cysteate => CO2 + Taurine in the cytoplasm or Unknown. sulfinoalanine decarboxylase (EC 4.1.1.15, 4.1.1.29), no gene assigned.
- H2O + O2 + Sarcosine => Formaldehyde + Glycine + Hydrogen_peroxide in the cytoplasm or Unknown. sarcosine oxidase, encoded by BG13147.
- H2O + N Succinyl LL 2 6 diaminoheptanedioate => LL 2 6 Diaminoheptanedioate + Succinate in the cytoplasm or Unknown. succinyl diaminopimelate desuccinylase (EC 3.5.1.18), encoded by BG12569.